Type: small molecule
Organism: Homo sapiens

Targets:
[this small molecule] up-regulates the quantity of CACNA2D3 (indirect). PMID 31746409
[this small molecule] down-regulates COMT (indirect). PMID 17138778
[this small molecule] down-regulates Corticotropin (indirect). PMID 24631756
[this small molecule] down-regulates the activity of NR3C2 by chemical inhibition. PMID 8282004
[this small molecule] up-regulates the quantity of 11-deoxycorticosterone (small molecule) as its precursor. PMID 25855791
[this small molecule] up-regulates the quantity of 17alpha-hydroxyprogesterone (small molecule) as its precursor. PMID 17192295

Regulator: progesterone
Identifier: CHEBI:17026